SEED subsystem: Glutamine synthetases

This is an auxiliary Subsystem constructed in order to distinguish different forms of known Glutamine synthetases from multiple proteins of “glutamine synthetase family”, the function(s) of which are yet unknown.
Please note, that functional role “glutamine synthetase family” currently combines multiple protein families distantly related to Glutamine synthetases (in order to prevent their automatic reannotation as Glutamine synthetases). Suggestions on potential function(s) of these proteins are very welcome!

Glutamine synthetase (GS) plays a dual role by providing glutamine for biosynthesis and by assimilating ammonium in collaboration with glutamate synthase (GOGAT; EC 1.4.7.1). Three types of GS have been described based on the molecular size and the number of subunits. GSI is a dodecameric protein with subunit ranging between 44 and 60 kDa, and is usually found among several groups of bacteria (Robertson & Alberte, 1996) and archaea (Brown et al., 1994). GSII is common in eukaryotes and a few soil-dwelling bacteria (Brown et al., 1994) as an octameric enzyme composed of subunits ranging between 35 and 50 kDa (Kumada et al., 1993). Finally, GSIII has been described from cyanobacteria and two anaerobic bacteria as a hexameric enzyme composed of c. 75 kDa subunits (Reyes & Florencio, 1994). Additional subtypes of GS have been suggested in this SS based on sequence alignments and gene clustering